MNXR108852: D-KDP 4-dehydrogenase

Reaction: NADH (MNXM10) + H(+) (MNXM1) + 5-hydroxy-2,4-dioxopentanoate (MNXM6923) = 2-dehydro-3-deoxy-D-arabinonate (MNXM727325) + NAD(+) (MNXM8)
Mass and charge balanced.
Compounds:
- NADH (MNXM10; chebi:57945), C21H27N7O14P2, charge -2, SMILES NC(=O)C1=CN([C@@H]2O[C@H](COP(=O)([O-])OP(=O)([O-])OC[C@H]3O[C@@H](N4C=NC5=C4N=CN=C5N)[C@H](O)[C@@H]3O)[C@@H](O)[C@H]2O)C=CC1
- H(+) (MNXM1; mnx:PROTON), H, charge 1, SMILES [H+]
- 5-hydroxy-2,4-dioxopentanoate (MNXM6923; chebi:86001), C5H5O5, charge -1, SMILES O=C(CO)CC(=O)C(=O)[O-]
- 2-dehydro-3-deoxy-D-arabinonate (MNXM727325; chebi:16699), C5H7O5, charge -1, SMILES O=C([O-])C(=O)C[C@H](O)CO
- NAD(+) (MNXM8; chebi:57540), C21H26N7O14P2, charge -1, SMILES NC(=O)C1=CC=C[N+]([C@@H]2O[C@H](COP(=O)([O-])OP(=O)([O-])OC[C@H]3O[C@@H](N4C=NC5=C4N=CN=C5N)[C@H](O)[C@@H]3O)[C@@H](O)[C@H]2O)=C1
EC numbers: 1.1.1; 1.1.1.-; 1.1.1.434 (2-dehydro-3-deoxy-L-fuconate 4-dehydrogenase)

The same reaction in each source database:
- KEGG R04375: 2-Dehydro-3-deoxy-D-xylonate + NAD+ <=> 5-Hydroxy-2,4-dioxopentanoate + NADH
- MetaCyc RXN-22813 (D-KDP 4-dehydrogenase): 2-dehydro-3-deoxy-D-pentonate + NAD+ => 5-hydroxy-2,4-dioxopentanoate + NADH + H+
- Rhea 75195: 2-dehydro-3-deoxy-D-arabinonate + NAD(+) = 5-hydroxy-2,4-dioxopentanoate + NADH + H(+)
- SABIO-RK 8847: NAD+ + 2-Dehydro-3-deoxy-D-xylonate = NADH + H+ + (4S)-5-Hydroxy-2,4-dioxopentanoate
- ModelSEED rxn06670 (R04375): NAD + 2-Dehydro-3-deoxy-D-xylonate = NADH + H+ + (4S)-5-Hydroxy-2,4-dioxopentanoate
- ModelSEED rxn11600: NAD + 2-Dehydro-3-deoxy-D-xylonate = NADH + H+ + 5-Hydroxy-2,4-dioxopentanoate
